caffeine
Type: natural product, approved drug

Targets:
1. A1 receptor [ADORA1] (antagonist, non-selective; pKi 4.3-5.0; human; PMID 8469419, 14563788)
2. A1 receptor [Adora1] (antagonist, non-selective; pKi 4.4-4.4; rat; PMID 8182711, 1658821)
3. A2A receptor [Adora2a] (antagonist, non-selective; pKi 4.3-4.5; rat; PMID 1658821, 10838015)
4. A2A receptor [ADORA2A] (antagonist, non-selective; pKi 4.6-5.6; human; PMID 9920286, 14563788)
5. A2B receptor [Adora2b] (antagonist, non-selective; pKi 4.5; rat; PMID 8135856)
6. A2B receptor [Adora2b] (antagonist, non-selective; pKi 4.9; mouse; PMID 8135856)
7. A2B receptor [ADORA2B] (antagonist, non-selective; pKi 4.5-5.0; human; PMID 19569717, 12014951, 18404493)
8. A3 receptor [ADORA3] (antagonist, non-selective; pKi 4.9; human)
9. A3 receptor [Adora3] (antagonist, non-selective; pKi 4.0; rat; PMID 19569717)
10. IP3R1 [ITPR1] (antagonist, non-selective; human; mM range)
11. RyR1 [RYR1] (activator, non-selective; human; pharmacological; mM range)
12. RyR2 [RYR2] (activator, non-selective; human; pharmacological; mM range)
13. RyR3 [RYR3] (activator, non-selective; human; pharmacological; mM range)